Pathway figure: Hippo pathway and its crosstalk with other signalling pathways
Paper: Cancer Stem Cells in Pancreatic Ductal Adenocarcinoma. Roman Bubin, et al. Int J Mol Sci. 2023 Apr;24(8). PMC10138709, F5
Automatic matches of the figure's words to Homo sapiens gene names (unchecked): RHO, NF2, MST1, AMOT, LATS2, LATS1, OGT, NLK, VGLL4, APC, CTNNB1, PTPN14, JAG1, AREG

Caption: Hippo pathway and its crosstalk with other signalling pathways. Figure replicated from [65] under Creative Commons license, provided at https://creativecommons.org/licenses/by-nc/4.0/ (accessed on 29 January 2023). Changes have been made to the figure legend.
